Reaction: S-adenosyl-L-homocysteine (MNXM1102167) + H(+) (MNXM1) + L-methionine (MNXM738804) = L-homocysteine (MNXM123) + S-adenosyl-L-methionine (MNXM1363767)
Mass and charge balanced.

The same reaction in each source database:
- BiGG: S-Adenosyl-L-homocysteine + H+ + L-Methionine = S-Adenosyl-L-methionine + L-Homocysteine
- KEGG: S-Adenosyl-L-methionine + L-Homocysteine <=> S-Adenosyl-L-homocysteine + L-Methionine
- MetaCyc: S-adenosyl-L-methionine + L-homocysteine => L-methionine + S-adenosyl-L-homocysteine + H+
- Rhea: L-homocysteine + S-adenosyl-L-methionine = L-methionine + S-adenosyl-L-homocysteine + H(+)
- ModelSEED: S-Adenosyl-L-methionine + Homocysteine = S-Adenosyl-homocysteine + L-Methionine + H+
- VMH: S-Adenosyl-L-methionine + L-homocysteine => h + L-methionine + S-Adenosyl-L-homocysteine

Names: Homocysteine S-methyltransferase; S-adenosyl-L-methionine:L-homocysteine S-methyltransferase; S-Adenosyl-L-methionine:L-homocysteine S-methyltransferase; R00650; homocysteine S-methyltransferase
EC numbers: 2.1.1; 2.1.1.10 (homocysteine S-methyltransferase)
Source identifiers: BiGG HCYSMT, KEGG R00650, MetaCyc HOMOCYSTEINE-S-METHYLTRANSFERASE-RXN, Rhea 21820, ModelSEED rxn00452, VMH HCYSMT
MetaNetX MNXR198480
